L-tryptophan degradation via pyruvate pathway in Escherichia coli O157:H7 (strain EC4115 / EHEC)

Class: Amino-acid degradation

Sub-pathway: indole and pyruvate from L-tryptophan
Step 1 of 1: Tryptophanase, gene tnaA (ECH74115_5139), UniProt B5YXB2, EC 4.1.99.1
  L-tryptophan + H2O = indole + pyruvate + NH4(+) [RHEA:19553]
  Cofactors: pyridoxal 5'-phosphate
  Evidence for the pathway: by sequence model
